Pathway figure: COVID-19-induced molecular mechanisms that propel OSCC development and chemoresistance
Paper: Hypoxia signaling in cancer: HIF-1α stimulated by COVID-19 can lead to cancer progression and chemo-resistance in oral squamous cell carcinoma (OSCC). Negar Eghbalifard, et al. Discov Oncol. 2025 Dec;16(NA). PMC11947373, F1
Text mining of the figure suggests these Homo sapiens genes: ACE2, NRP1, NLRP3, MTOR, BECN1

Caption: COVID-19-induced molecular mechanisms that propel OSCC development and chemoresistance. The NRP-1/ACE2 receptor allows SARS-CoV-2 to enter the host cell [143, 144]. This leads to the infection causing hypoxia. Eventually, the infection activates HIF-1α, which increases the expression of NRP-1, CD147, and CypA due to the effect on EMT, OSCC progression, and chemoresistance. NRP-1 pathway: NF-κB/IkBa/p65 signaling is activated when the SARS-CoV-2 binds to NRP-1. P2X7 receptor activation (P2X7R) activates the PI3K/AKT/mTOR/HIF-1α signaling cascade. Furthermore, it results in the creation of the NLRP3 complex and the activation of caspase I and the inflammasome, which induces inflammation. When cancer cells infected with SARS-CoV-2 express more GLUT1,3 on their surface, HIF-1α promotes glycolysis and lactate generation. When SARS-CoV-2 induces hypoxic conditions, it stimulates the AMPK/Pox/Ros signaling pathway, which in turn induces autophagy and ultimately leads to OSCC development, recurrence, and chemoresistance. Elevating the rate of glycolysis and lactate generation initiates the signaling pathways of PI3K/AKT/mTOR and HIF-α activationSARS-CoV-2 binding to CD147 activates two signaling pathways: MLL/P38/MAPK, FAK/PI3K/MMP, and Raf/Ras/MEK/ERK1. Through BECN1, ORF8 initiates the autophagy process. When lysosomes are added to the phagophore, the autophagy mechanism is activated via double-membrane vesicles (DMVs), which shield the viral RNA. Under the influence of ulk1, ATG16L1, and ptdlns3k, lysosomes transform into autophagosomes, and autolysosome formation results from this process. All of these signaling pathways therefore contribute to the development of OSCC and chemoresistance
